A KEGG ortholog group

Pathways
ATP-dependent chromatin remodeling (map03082)

Functional classification
KEGG Orthology (KO) > Brite Hierarchies > Protein families: genetic information processing > Transcription factors
KEGG Orthology (KO) > Brite Hierarchies > Protein families: genetic information processing > Chromosome and associated proteins
Transcription factors > Eukaryotic type > Zinc finger > Cys4 GATA-factors
Chromosome and associated proteins > Eukaryotic type > Chromatin remodeling factors > NuRD complex

The ortholog described above: metastasis-associated protein MTA
KEGG ortholog K11660
Symbol: MTA

Genes in model organisms
Homo sapiens (human): MTA3, MTA1, MTA2
Mus musculus (house mouse): Mta1, Mta3, Mta2
Drosophila melanogaster (fruit fly): MTA1-like
Caenorhabditis elegans (nematode): lin-40
Rattus norvegicus (rat): Mta3, Mta2, Mta1
Danio rerio (zebrafish): mta3, mta2, mta1

References
Fujita N et al. MTA3, a Mi-2/NuRD complex subunit, regulates an invasive growth pathway in breast cancer. Cell 113:207-19 (2003) doi:10.1016/S0092-8674(03)00234-4
